Caption: The biosynthetic pathway of flavonoids in apple and the expected role for MdMyb10 gene in regulation of this pathway. Enzymes required for each step are PAL, phenylalanine ammonia lyase; CHS, chalcone synthase; CHI, chalcone isomerase; F3 H, flavanone-3β-hydroxylase; FLS, flavonol synthase; GT, unidentified enzyme encoding a glycosyl transferase for flavonol glycone synthesis; DFR, dihydroflavonol-4-reductase; LAR, leucoanthocyanidin reductase; LDOX, leucoanthocyanidin dioxygenase; ANR, anthocyanidin reductase; UFGT, UDP-glycose:flavonoid-3-O-glycosyltransferase.
Paper: Metabolic engineering of apple by overexpression of the MdMyb10 gene. Khaled A.L. Rihani, et al. J Genet Eng Biotechnol. 2017 Jun;15(1):263-273. PMC6296568, F10
Pathway figure: The biosynthetic pathway of flavonoids in apple and the expected role for MdMyb10 gene in regulation of this pathway
